NIPBL: pathway-derived functional interactions
Reactome functional interaction network. Organism: Homo sapiens.

NIPBL is acted on by [expression control] GABPA, ZZZ3.
NIPBL is functionally linked, without direction, to [same complex, shared input] PDS5A, PDS5B, RAD21, SMC1A, SMC3, STAG1, STAG2, WAPL.
NIPBL is functionally linked, without direction, to [same complex] MAU2.